# RAP1-GCR1 transcription activation complex
Organism: Saccharomyces cerevisiae S288C
Complex Portal accession: CPX-1200
Also called: GCR complex

Transcription factor required for the transcription of ribosomal protein and glycolytic genes. Appears to simultaneously bind to two adjacent DNA elements (UAS(RPG) and the CT box, bound specifically by RAP1 and GCR1, respectively). The complex can activate transcription through isolated UAS(RPG) (upstream activating sequence in (ribosomal protein genes)) but not CT elements.

Gene Ontology: transcription regulator complex (GO:0005667); regulation of glycolytic process (GO:0006110); positive regulation of ribosomal protein gene transcription from RNA polymerase II promoter (GO:0060963); sequence-specific DNA binding (GO:0043565); nucleus (GO:0005634)

Components:
GCR1 (Glycolytic genes transcriptional activator GCR1, UniProt P07261), 2 copies
RAP1 (DNA-binding protein RAP1, UniProt P11938)

Comment: The interaction is DNA-independent since it occured despite the presence of ethidium bromide.
Evidence: physical interaction evidence used in manual assertion (ECO:0000353); intact:EBI-16362956